OptFlux repository model AraGEM: Coumarine and phenylpropanoid biosynthesis (Lignin subunit
Organism: Arabidopsis thaliana
7 reactions and 12 genes.

- p-Coumaroyl-CoA + NADPH → 4-Hydroxycinnamyl aldehyde + CoA_c + NADP+ in the cytosol. 4-Hydroxycinnamyl aldehyde:NADP+ oxidoreductase (CoA-cinnamoylating) (EC 1.2.1.44), encoded by CCR1 or CCR2.
- 4-Coumarate + Oxygen_c → 3,4-Dihydroxy-trans-cinnamate + H2O_c in the cytosol. 4-Coumarate:oxygen oxidoreductase (EC 1.14.18.1), no gene assigned.
- S-Adenosyl-L-methionine + 3,4-Dihydroxy-trans-cinnamate → S-Adenosyl-L-homocysteine + Ferulate in the cytosol. S-Adenosyl-L-methionine:3,4-dihydroxy-trans-cinnamate 3-O-methyltransferase (EC 2.1.1.68), encoded by NF.
- Ferulate + NADPH + H+_c + Oxygen_c → 5-Hydroxyferulate + NADP+ + H2O_c in the cytosol. ferulate-5-hydroxylase (EC 1.14.-.-, 1.14.13.-), encoded by CYP98A8 or CYP98A9 or CYP98A3 or AT3G24200 or DWF4 or BETA-OHASE 1 or FAH1 or CYP84A4 or BETA-OHASE 2.
- S-Adenosyl-L-methionine + 5-Hydroxyferulate → S-Adenosyl-L-homocysteine + Sinapate in the cytosol. S-Adenosyl-L-methionine:3,4-dihydroxy-trans-cinnamate 3-O-methyltransferase (EC 2.1.1.68), no gene assigned.
- Feruloyl-CoA + NADPH + H+_c → Coniferyl aldehyde + CoA_c + NADP+ in the cytosol. Coniferyl aldehyde:NADP+ oxidoreductase (CoA-cinnamoylating) (EC 1.2.1.44), encoded by CCR1 or CCR2.
- Sinapoyl-CoA + NADPH → Sinapoyl aldehyde + CoA_c + NADP+ in the cytosol. 2-Aminomuconate aminohydrolase (EC 1.2.1.44), encoded by CCR1 or CCR2.